Candidate Homo sapiens genes, from OCR of the figure and alias matching: PC, FH, GLS, DHODH

Caption: Both nutrient availability and metabolic network configuration affect how cells use metabolism to produce ATP, generate macromolecules, and regulate redox state. Key reactions in central carbon metabolism are shown, including how the TCA cycle and the electron transport chain are involved in purine and pyrimidine synthesis. Some of the reactions catalyzed by enzymes and metabolites discussed in this review are also shown for reference. PKM2, pyruvate kinase M2; LDH, lactate dehydrogenase; PDH, pyruvate dehydrogenase; PDHK, pyruvate dehydrogenase kinase; PC, pyruvate carboxylase; IDH, isocitrate dehydrogenase; SDH, succinate dehydrogenase; FH, fumarate hydratase; GLS, glutaminase; DHODH, dihydroorotate dehydrogenase; Ox PPP, oxidative pentose phosphate pathway; Non-Ox PPP, non-oxidative pentose phosphate pathway; αKG, α-ketoglutarate; OAA, oxaloacetate; ROS, reactive oxygen species.
Paper: Understanding the intersections between metabolism and cancer biology. Matthew G. Vander Heiden, et al. Cell. ;168(4):657-669. PMC5329766, Figure 2
Pathway figure: Understanding the intersections between metabolism and cancer biology
